EC 1.3.1.29: cis-1,2-dihydro-1,2-dihydroxynaphthalene dehydrogenase

Reaction catalysed:
- (1R,2S)-1,2-dihydronaphthalene-1,2-diol + NAD(+) = naphthalene-1,2-diol + NADH + H(+)
Other names: cis-dihydrodiol naphthalene dehydrogenase; cis-naphthalene dihydrodiol dehydrogenase
Comments:
- Also acts, at half the rate, on cis-anthracene dihydrodiol and cis-phenanthrene dihydrodiol.
Class: Oxidoreductases (EC 1.-.-.-) > Acting on the CH-CH group of donors (EC 1.3.-.-) > With NAD(+) or NADP(+) as acceptor (EC 1.3.1.-)
Rhea reactions: (1R,2S)-1,2-dihydronaphthalene-1,2-diol + NAD(+) = naphthalene-1,2-diol + NADH + H(+) (RHEA:11832)
Pathways recorded on its proteins:
- Aromatic compound metabolism; naphthalene degradation (3)

Swiss-Prot proteins (3 in 3 organisms):
- Pseudomonas putida (Arthrobacter siderocapsulatus): nahB (P0A169)
- Pseudomonas sp. (strain C18): doxE (P0A170)
- Ralstonia sp: nagB (O52384)
